SlMIXTA-like is required for cutin biosynthesis and deposition of the cuticle
The Tomato MIXTA-Like Transcription Factor Coordinates Fruit Epidermis Conical Cell Development and Cuticular Lipid Biosynthesis and Assembly. Justin Lashbrooke, et al. Plant Physiol. 2015 Dec;169(4):2553-2571. PMC4677903, F5

SlMIXTA-like is required for cutin biosynthesis and deposition of the cuticle. A generic cutin biosynthetic pathway using the most abundant C16 fatty acid moiety as a substrate. Transcriptomic analysis pertaining to the pathway is displayed in the form of graphs indicating relative gene expression. Values are means of three independently transformed lines ± se (n = 3). For specific fold change values, see . Relative changes to major cutin monomers are also shown (green arrows; n = 3). FA, Fatty acid.
